# 3-hydroxy acid dehydrogenase / malonic semialdehyde reductase
KEGG ortholog K16066
Symbol: ydfG
EC: 1.1.1.381, 1.1.1.-

Reactions catalysed
  3-Hydroxypropanoate + NADP+ <=> 3-Oxopropanoate + NADPH + H+ (R09289)
  L-Allothreonine + NADP+ <=> L-2-Amino-3-oxobutanoic acid + NADPH + H+ (R10851)
  L-Allothreonine + NADP+ <=> Aminoacetone + CO2 + NADPH + H+ (R10852)

Pathways
  Pyrimidine metabolism (map00240)
  Glycine, serine and threonine metabolism (map00260)
  Metabolic pathways (map01100)

Modules
  Pyrimidine degradation, uracil => 3-hydroxypropanoate (M00939)

Functional classification
  Enzymes > 1. Oxidoreductases > 1.1  Acting on the CH-OH group of donors > 1.1.1  With NAD+ or NADP+ as acceptor > 1.1.1.381  3-hydroxy acid dehydrogenase

Genes in model organisms
  Saccharomyces cerevisiae (budding yeast): ORA1
  Escherichia coli K-12 MG1655: ydfG
  Schizosaccharomyces pombe (fission yeast): SPOM_SPAC521.03

Cross-references
  COG: COG4221

References
  Fujisawa H et al. Characterization of short-chain dehydrogenase/reductase homologues of Escherichia coli (YdfG) and Saccharomyces cerevisiae (YMR226C). Biochim Biophys Acta 1645:89-94 (2003) doi:10.1016/S1570-9639(02)00533-2
  Kim KS et al. The Rut pathway for pyrimidine degradation: novel chemistry and toxicity problems. J Bacteriol 192:4089-102 (2010) doi:10.1128/JB.00201-10
